# 1,2-dihydroxy-3-keto-5-methylthiopentene dioxygenase MtnD (PA1684)

Organism: Pseudomonas aeruginosa PAO1
Location: Cytoplasmic
General function: L-methionine biosynthetic process from S-adenosylmethionine, oxidation-reduction process
Specific function: iron ion binding, acireductone dioxygenase (Ni2+-requiring) activity, acireductone dioxygenase [iron(II)-requiring] activity, nickel cation binding

## Gene Ontology
Function: iron ion binding; acireductone dioxygenase (Ni2+-requiring) activity; acireductone dioxygenase [iron(II)-requiring] activity; nickel cation binding
Process: L-methionine biosynthetic process from S-adenosylmethionine; oxidation-reduction process